Reaction: 2 alpha-D-mannopyranose (MNXM1364106) + an N(4)-{beta-D-GlcNAc-(1->2)-alpha-D-Man-(1->3)-[alpha-D-Man-(1->6)]-beta-D-Man-(1->4)-beta-D-GlcNAc-(1->4)-beta-D-GlcNAc}-L-Asn residue (MNXM729127) = N(4)-{beta-D-GlcNAc-(1->2)-alpha-D-Man-(1->3)-[alpha-D-Man-(1->3)-[alpha-D-Man-(1->6)]-alpha-D-Man-(1->6)]-beta-D-Man-(1->4)-beta-D-GlcNAc-(1->4)-beta-D-GlcNAc}-L-Asn residue (MNXM728413) + 2 H2O (WATER)
Mass and charge balanced.

The same reaction in each source database:
- MetaCyc: Man5(GlcNAc)3-[protein] + 2 H2O => Man3(GlcNAc)3-[protein] + 2 alpha-D-mannopyranose
- ModelSEED: 2 H2O + Mannosyl5-N-acetyl-glucosamine2-R = 2 alpha-D-Mannose + 2-N-linked-Glycan

Names: mannosyl-oligosaccharide 1,3-1,6-alpha-mannosidase
EC numbers: 3.2.1.114 (mannosyl-oligosaccharide 1,3-1,6-alpha-mannosidase)
Source identifiers: MetaCyc 3.2.1.114-RXN, ModelSEED rxn43478
MetaNetX MNXR115323
